CACNA1H: pathway-derived functional interactions
Reactome functional interaction network. Organism: Homo sapiens.

CACNA1H is functionally linked, without direction, to [same complex, shared input] NCAM1.
CACNA1H is functionally linked, without direction, to [same complex] CACNA2D1, CACNB1, CACNB2, CACNB3, CACNG7, HSPG2.